Organism: Shouchella clausii (strain KSM-K16) (Alkalihalobacillus clausii)

Sub-pathway: dimethylallyl diphosphate from (2E)-4-hydroxy-3-methylbutenyl diphosphate
Step 1 of 1: 4-hydroxy-3-methylbut-2-enyl diphosphate reductase, gene ispH (ABC1694), UniProt Q5WHC6, EC 1.17.7.4
  isopentenyl diphosphate + 2 oxidized [2Fe-2S]-[ferredoxin] + H2O = (2E)-4-hydroxy-3-methylbut-2-enyl diphosphate + 2 reduced [2Fe-2S]-[ferredoxin] + 2 H(+) [RHEA:24488]
  dimethylallyl diphosphate + 2 oxidized [2Fe-2S]-[ferredoxin] + H2O = (2E)-4-hydroxy-3-methylbut-2-enyl diphosphate + 2 reduced [2Fe-2S]-[ferredoxin] + 2 H(+) [RHEA:24825]
  Cofactors: [4Fe-4S] cluster
  Function: Catalyzes the conversion of 1-hydroxy-2-methyl-2-(E)-butenyl 4-diphosphate (HMBPP) into a mixture of isopentenyl diphosphate (IPP) and dimethylallyl diphosphate (DMAPP). Acts in the terminal step of the DOXP/MEP pathway for isoprenoid precursor biosynthesis.
  Evidence for the pathway: by sequence model

Pathway: dimethylallyl diphosphate biosynthesis (isoprenoid biosynthesis) in Shouchella clausii (strain KSM-K16) (Alkalihalobacillus clausii).
